EC 1.3.1.15: dihydroorotate dehydrogenase (NADP(+))

Class: Oxidoreductases (EC 1.-.-.-) > Acting on the CH-CH group of donors (EC 1.3.-.-) > With NAD(+) or NADP(+) as acceptor (EC 1.3.1.-)
Reaction catalysed:
- (S)-dihydroorotate + NADP(+) = orotate + NADPH + H(+)
Rhea reactions: (S)-dihydroorotate + NADP(+) = orotate + NADPH + H(+) (RHEA:14861)
Comments:
- Other class 1 dihydroorotate dehydrogenases use either fumarate (EC 1.3.98.1) or NAD(+) (EC 1.3.1.14) as electron acceptor.
- The membrane bound class 2 dihydroorotate dehydrogenase (EC 1.3.5.2) uses quinone as electron acceptor.
